Ankrah2021 - Genome scale metabolic model of Drosophila gut microbe Acetobacter pomorum (BioModels MODEL2002040003): Pyrimidine metabolism (UMP biosynthesis)
Organism: Acetobacter pomorum
6 reactions and 7 genes.

1. Aspartate carbamoyltransferase, EC 2.1.3.2
   L-Aspartate + Carbamoyl phosphate => N-Carbamoyl-L-aspartate + H+ + Phosphate  (cytoplasm)
   Genes: ApDm4_2556

2. Dihydroorotase, EC 3.5.2.3
   N-Carbamoyl-L-aspartate + H+ <=> (S)-Dihydroorotate + H2O  (cytoplasm)
   Genes: ApDm4_2449 or ApDm4_2557

3. Dihydoorotic acid dehydrogenase (quinone8), EC 1.3.98.1
   (S)-Dihydroorotate + Ubiquinone-8 => Orotate + Ubiquinol-8  (cytoplasm)
   Genes: ApDm4_1763

4. Orotate phosphoribosyltransferase, EC 2.4.2.10
   Orotate + 5-Phospho-alpha-D-ribose 1-diphosphate => Orotidine 5-phosphate + Diphosphate  (cytoplasm)
   Genes: ApDm4_0757 or ApDm4_1324

5. Orotidine-5'-phosphate decarboxylase, EC 4.1.1.23
   H+ + Orotidine 5-phosphate => CO2 + UMP  (cytoplasm)
   Genes: ApDm4_2130

6. Dihydroorotic acid (menaquinone-8), EC 1.3.98.1
   (S)-Dihydroorotate + Menaquinone 8 => Menaquinol 8 + Orotate  (cytoplasm)
   Genes: ApDm4_1763